SGMS1 (Phosphatidylcholine:ceramide cholinephosphotransferase 1, Q86VZ5), Homo sapiens
============================================================

Lipid metabolism enzyme curated in SwissLipids (SLP:000000171). Curated reactions: 4.

- Ceramide (d18:1(4E)) + 1,2-diacyl-sn-glycero-3-phosphocholine => 1,2-diacyl-sn-glycerol + Sphingomyelin (d18:1(4E)) [RHEA:18766]
- 1,2-diacyl-sn-glycero-3-phosphocholine + N-(hexadecanoyl)-4-hydroxysphinganine => N-(hexadecanoyl)-4-hydroxysphinganine-1-phosphocholine + 1,2-diacyl-sn-glycerol [RHEA:42141]
- 1-(9Z-octadecenoyl)-2-acyl-sn-3-glycerol + Sphingomyelin (d18:1(4E)) => 1-(9Z-octadecenoyl)-2-acyl-sn-glycero-3-phosphocholine + Ceramide (d18:1(4E)) [RHEA:43321]
- 1,2-diacyl-sn-glycero-3-phosphocholine + N-(hexadecanoyl)-sphinganine => 1,2-diacyl-sn-glycerol + N-(hexadecanoyl)-sphinganine-1-phosphocholine [RHEA:41797]